# [Co(II) methylated amine-specific corrinoid protein] reductase
KEGG ortholog K16183
Symbol: ramA
EC: 1.16.99.1

Functional classification:
KEGG Orthology (KO) > Not Included in Pathway or Brite > Unclassified: metabolism > Enzymes with EC numbers
Enzymes > 1. Oxidoreductases > 1.16  Oxidizing metal ions > 1.16.99  With unknown physiological acceptors > 1.16.99.1  [Co(II) methylated amine-specific corrinoid protein] reductase

References:
Gaston MA et al. Functional context, biosynthesis, and genetic encoding of pyrrolysine. Curr Opin Microbiol 14:342-9 (2011) doi:10.1016/j.mib.2011.04.001
Ferguson T et al. RamA, a protein required for reductive activation of corrinoid-dependent methylamine methyltransferase reactions in methanogenic archaea. J Biol Chem 284:2285-95 (2009) doi:10.1074/jbc.M807392200
